CAB39L (calcium binding protein 39-like)
Signalling relations curated in SPIKE. Organism: Homo sapiens.

- Interacts with: BCKDK (Y2H) [PMID 17145710, 17353931]